Candidate Homo sapiens genes, from OCR of the figure and alias matching: MAVS, IRF3, IRF1, IFNLR1, IFNAR2

Caption: Mitochondrial antiviral signaling protein (MAVS)-dependent antiviral signaling pathway. Upon infection, viral RNA is released into the cytosol where it is sensed by retinoic-inducible gene-I (RIG-I) and/or melanoma differentiation-associated gene-5 (MDA5). These receptors travel to peroxisomes and mitochondria to activate MAVS, inducing a downstream signaling cascade that culminates with the production of type I interferons (IFNs), type III IFNs, and IFN-stimulated genes (ISGs). Once secreted, IFNs bind to specific receptors on the cell surface, activating the janus kinase/signal transducers and activators of transcription (JAK-STAT) pathway and generating an amplifying loop that results in the accumulation of different classes of ISGs. The conjugation of these responses leads to the restriction of viral replication and spreading to neighboring cells. IFNAR—interferon alfa/beta receptor complex; IFNLR—interferon lambda receptor complex; and IL10R2—interleukin-10 receptor 2.
Paper: Peroxisomes and Innate Immunity: Antiviral Response and Beyond. Ana Rita Ferreira, et al. Int J Mol Sci. 2019 Aug;20(15):3795. PMC6695817, F1
Pathway figure: Mitochondrial antiviral signaling protein (MAVS)-dependent antiviral signaling pathway
